References for The DNA-delivery Amphipathic Peptide Antibiotics (DAPA) Family (TC 1.D.13)
============================================================

Kichler, A., C. Leborgne, J. März, O. Danos, and B. Bechinger. (2003). Histidine-rich amphipathic peptide antibiotics promote efficient delivery of DNA into mammalian cells. Proc. Natl. Acad. Sci. USA 100: 1564-1568.